Organism: Homo sapiens

Regulation collected from pathway and interaction resources:
- RIPK3 (Receptor-interacting serine/threonine-protein kinase 3) activates [this complex] [SIGNOR; PMID 29358703]

Intercellular roles and location: intracellular

Target: DLD+DLST+OGDH+OGDHL
Identifier: complex of P09622_P36957_Q02218_Q9ULD0